Pathway: biotin biosynthesis
Organism: Bacillus cereus (strain ATCC 10987 / NRS 248)

Class: Cofactor biosynthesis

Member: Putative 8-amino-7-oxononanoate synthase, gene bioF (BCE_4187), UniProt Q731H9, EC 2.3.1.47
  6-carboxyhexanoyl-[ACP] + L-alanine + H(+) = (8S)-8-amino-7-oxononanoate + holo-[ACP] + CO2 [RHEA:42288]
  Cofactors: pyridoxal 5'-phosphate
  Function: Catalyzes the decarboxylative condensation of pimeloyl-[acyl-carrier protein] and L-alanine to produce 8-amino-7-oxononanoate (AON), [acyl-carrier protein], and carbon dioxide.

Sub-pathway: biotin from 7,8-diaminononanoate
Step 2 of 2: Biotin synthase, gene bioB (BCE_4184), UniProt Q731I2, EC 2.8.1.6
  (4R,5S)-dethiobiotin + (sulfur carrier)-SH + 2 reduced [2Fe-2S]-[ferredoxin] + 2 S-adenosyl-L-methionine = (sulfur carrier)-H + biotin + 2 5'-deoxyadenosine + 2 L-methionine + 2 oxidized [2Fe-2S]-[ferredoxin] [RHEA:22060]
  Cofactors: [4Fe-4S] cluster, [2Fe-2S] cluster
  Function: Catalyzes the conversion of dethiobiotin (DTB) to biotin by the insertion of a sulfur atom into dethiobiotin via a radical-based mechanism.
  Evidence for the pathway: by sequence model
